MNXR165837: triacylglycerol--sterol O-acyltransferase

Reaction: a 3beta-hydroxysteroid ester (MNXM728497) + a diacylglycerol (MNXM738567) = a 3beta-hydroxysteroid (MNXM729148) + a triacylglycerol (MNXM732992)
Not balanced or not checked.
EC numbers: 2.3.1.77 (triacylglycerol--sterol O-acyltransferase)

The same reaction in each source database:
- Rhea 16897: a 3beta-hydroxysteroid + a triacylglycerol = a 3beta-hydroxysteroid ester + a diacylglycerol
